Reaction catalysed:
- (+)-copalyl diphosphate = abieta-7,13-diene + diphosphate
Rhea reactions: (+)-copalyl diphosphate = abieta-7,13-diene + diphosphate (RHEA:13873)
Cofactors recorded on its proteins: Mg(2+) (6), Mn(2+) (1), K(+) (1)
Pathways recorded on its proteins:
- Terpene metabolism; oleoresin biosynthesis (6)
- Secondary metabolite biosynthesis; terpenoid biosynthesis (1)

Swiss-Prot proteins (6 in 5 organisms):
- Abies balsamea (Balsam fir) (Pinus balsamea): LAS (H8ZM70)
- Abies grandis (Grand fir) (Pinus grandis): AS (Q38710)
- Picea sitchensis (Sitka spruce) (Pinus sitchensis): TPS-LAS (F2XFB2)
- Pinus banksiana (Jack pine) (Pinus divaricata): TPS-LAS1 (M4HXU6)
- Pinus contorta (Shore pine) (Lodgepole pine): TPS-LAS1 (M4HY05), TPS-LAS2 (M4HYC6)

This is EC 4.2.3.18, abieta-7,13-diene synthase.
Other names: abietadiene cyclase; abietadiene synthase
Class: Lyases (EC 4.-.-.-) > Carbon-oxygen lyases (EC 4.2.-.-) > Acting on phosphates (EC 4.2.3.-)
Comments:
- Part of a bifunctional enzyme involved in the biosynthesis of abietadiene.
- See also EC 5.5.1.12.
